Text mining of the figure suggests these Homo sapiens genes: CHCHD2, BAK1, DIABLO, XIAP

Caption: CHCHD2 and role play. CHCHD2 in mitochondria under stress or under external stimulus controls apoptosis in cancer. Among the numerous proteins and protein complexes that control apoptotic pathways, IAP (inhibition of apoptosis) proteins play an important role. There are two predominant ways by which IAP proteins regulate apoptosis. c-IAP proteins do not bind caspases at a physiologically meaningful level. Instead, they regulate caspase activation indirectly through their E3 ligase activity and modulation of TNF-mediated cell death as well as Toll signaling, innate immunity and NF-κB pathways. Anti-apoptotic activity of XIAP stems primarily from its direct binding to and inhibition of caspase-3,−7, and−9. On the other hand, IAP's are negatively regulated by IAP-antagonists like second mitochondrial derived activator of caspases (SMAC). Upon triggering of intrinsic pathway, SMAC is released into cytosol where caspase activation is initiated leading to programmed cell death. It is believed that CHCHD2 drives this principal cell fate interplay thereby acting as a vital switch in regulating mitochondrial mediated apoptosis.
Paper: CHCHD2: The Power House's Potential Prognostic Factor for Cancer?. Rohit Gundamaraju, et al. Front Cell Dev Biol. 2020;8:620816. PMC7849849, F1
Pathway figure: CHCHD2 and role play
